Organism: Homo sapiens
Source: CollecTRI2
Regulator class: other regulator or complex
Content: signed links from curated resources and from text mining of abstracts (ExTRI2); counts in brackets are statements of an increase or a decrease

Activated targets (3):
- RAC1 (Rac family small GTPase 1): GOA
- FOS (Fos proto-oncogene, AP-1 transcription factor subunit): GOA
- GRIN1 (glutamate ionotropic receptor NMDA type subunit 1): GOA

Repressed targets (1):
- DISC1 (DISC1 scaffold protein): GOA

Regulator: NRXN1 (neurexin 1)
